2-furaldehyde phosphate (cpd24817) in ModelSEED biochemistry

formula C6H5O6P, charge -2, mass 206.0; SMILES O=Cc1cc(COP(=O)([O-])[O-])co1; InChIKey XUMMAWMKFFMZAH-UHFFFAOYSA-L

Synonyms: (4-formyl-2-furyl)methyl phosphate; (5-formylfuran-3-yl)methyl phosphate; 4-(hydroxymethyl)-2-furancarboxaldehyde phosphate; 4-(phosphonatooxymethyl)-2-furancarboxaldehyde; furfural phosphate

MetaCyc CPD-7643; ChEBI 83407

Formed in:
- ATP + H+ + 2,4-substituted-furan phosphate + NADH-P-OR-NOP <=> ADP + Phosphate + 2-furaldehyde phosphate + NAD-P-OR-NOP (rxn24627)
- ATP + NADPH + H+ + 2,4-substituted-furan phosphate <=> NADP + ADP + Phosphate + 2-furaldehyde phosphate (rxn37347)
- ATP + NADH + H+ + 2,4-substituted-furan phosphate <=> NAD + ADP + Phosphate + 2-furaldehyde phosphate (rxn37348)
- 2 Glyceraldehyde3-phosphate => 2 H2O + Phosphate + 2-furaldehyde phosphate (rxn43971, EC 4.2.3.153)
Consumed in:
- Amino-Acids-20 + 2-furaldehyde phosphate <=> 2-Oxo-carboxylates + 2-methylamine-furan phosphate (rxn24630)
- L-Alanine + 2-furaldehyde phosphate <=> Pyruvate + 2-methylamine-furan phosphate (rxn47122, EC 2.6.1.108)